Cefonicid sodium
KEGG compound C08105

## Properties
  Formula: C18H16N6O8S3. 2Na
  Exact mass: 585.9987
  Mol weight: 586.5296

## Comment
  Same as: D00912

## Cross-references
  CAS: 61270-78-8
  PubChem: 10305
  ChEBI: 3492
  NIKKAJI: J18.084J
